Complex: ADRA2B-GGA1 complex
Species: Homo sapiens
Database: CORUM
Description: ADP ribosylation factor-binding proteins 1 and 2 (GGA1 and GGA2) regulate the cell surface transport of alpha-2B adrenergic receptor (PMID: 27901063).
Functions: intracellular protein transport; G protein-coupled receptor signaling pathway; adrenergic receptor signaling pathway
Cell line: HEK293 cells
Purification: coimmunoprecipitation
Reference: PMID 27901063

Subunits (2):
- ADRA2B (adrenoceptor alpha 2B): Alpha-2B adrenergic receptor
- GGA1 (golgi associated, gamma adaptin ear containing, ARF binding protein 1): ADP-ribosylation factor-binding protein GGA1
